EC 6.3.1.2: glutamine synthetase (BRENDA) (part 8 of 15)
Reaction: ATP + L-glutamate + NH3 = ADP + phosphate + L-glutamine

Protein in Canis lupus familiaris: two isoforms generated by alternative splicing, differences in molecular weights [Shin 2004]; GLUL (Q8HZM5) [Krajewski 2008]; studied in [Chen 2008]
Natural substrates and products in Canis lupus familiaris: ATP + glutamate + NH4+ -> ADP + phosphate + L-glutamine (central enzyme of nitrogen metabolism, elimination of glutamate from animal brain) [Shin 2004]; ATP + L-glutamate + NH3 -> ADP + phosphate + L-glutamine (the enzyme activity eliminates cytotoxic ammonia, at the same time converting neurotoxic glutamate to harmless glutamine, enzyme activity defects are linked to neurodegenerative disorders, such as Alzheimer's disease, overview) [Krajewski 2008]; the role of GS in humans depends on tissue localization. In the brain, it regulates the levels of toxic ammonia and converts neurotoxic glutamate to harmless glutamine, whereas in the liver, it is one of the enzymes responsible for the removal of ammonia [Krajewski 2008]; ATP + L-glutamate + NH3 -> ADP + phosphate + L-glutamine (dogs show altered L-glutamate distribution and reduced enzyme content in primary glaucoma and ischemia, overview) [Chen 2008]
Substrates and products in Canis lupus familiaris: ATP + glutamate + NH4+ -> ADP + phosphate + L-glutamine [Shin 2004]; ATP + L-glutamate + NH3 -> ADP + phosphate + L-glutamine (loop movements near the active site generate more closed forms of the eukaryotic enzyme when substrates are bound) [Krajewski 2008]; active site structure analysis, conformational changes near the active sites upon ligand binding, overview [Krajewski 2008]; ATP + L-glutamate + NH3 -> ADP + phosphate + L-glutamine [Chen 2008]
Cofactors in Canis lupus familiaris: ATP [Krajewski 2008, Chen 2008]
Metals and ions in Canis lupus familiaris: Mg2+ (the active site of the apoenzyme structure contains only a single Mg2+, rather than Mn2+, ion bound at the n1 position) [Krajewski 2008]; Mg2+ [Chen 2008]
Inhibitors (-) in Canis lupus familiaris: L-methionine-S-sulfoximine [Shin 2004]; design and construction of structure-based inhibitors targeting the nucleotide binding site, which varies to a large degree between mammalian and bacterial enzymes [Krajewski 2008]
Ki in Canis lupus familiaris: 0.067 mM for L-methionine-S-sulfoximine (short isoform, pH 7.2, 37°C) [Shin 2004]; 0.124 mM for L-methionine-S-sulfoximine (long isoform, pH 7.2, 37°C) [Shin 2004]
KM in Canis lupus familiaris: 1.1 mM for L-glutamate (short isoform, pH 7.2, 37°C) [Shin 2004]; 1.3 mM for L-glutamate (long isoform, pH 7.2, 37°C) [Shin 2004]; 1.3 mM for ATP (short isoform, pH 7.2, 37°C) [Shin 2004]; 1.9 mM for ATP (long isoform, pH 7.2, 37°C) [Shin 2004]
Localisation in Canis lupus familiaris: cytosol [Shin 2004]; membrane [Shin 2004]; nucleus (low activity) [Shin 2004]; particle-bound (low activity) [Shin 2004]
Source tissue in Canis lupus familiaris: brain (short and long isoform) [Shin 2004]; liver (short and long isoform) [Shin 2004]; brain [Krajewski 2008]; liver [Krajewski 2008]; eye (tissue distribution, immunohistochemic analysis) [Chen 2008]; glial cell [Chen 2008]; neuron [Chen 2008]; retina (loss of glutamine synthetase immunoreactivity from the retina in canine primary glaucoma, immunohistochemic analysis, overview) [Chen 2008]
Subunits in Canis lupus familiaris: structure analysis, and comparison of mammalian, plant, and bacterial structures, overview [Krajewski 2008]; pentadecamer (structure modelling of a structure consisting of three pentamers, overview) [Krajewski 2008]
Molecular weight in Canis lupus familiaris: 45000 Da (SDS-PAGE, short isoform) [Shin 2004]; 49000 Da (SDS-PAGE, long isoform) [Shin 2004]
Crystal structure in Canis lupus familiaris: apo-enzyme structure determination and analysis at resolution of 3.0 A, molecular replacement using a pentamer of Zea mays GS/MnADP/MSO-P complex, overview [Krajewski 2008]
Cloning in Canis lupus familiaris: short and long isoform expressed in Escherichia coli BL21(DE3) [Shin 2004]
Purification in Canis lupus familiaris: recombinant proteins using His-tag [Shin 2004]
Application in Canis lupus familiaris: drug development (the enzyme is a target for design of structure-based specific inhibitors) [Krajewski 2008]
Names used in Canis lupus familiaris: gamma-glutamyl:ammonia ligase [Krajewski 2008]; Glutamine synthetase [Krajewski 2008, Chen 2008]

Protein in Trypanosoma cruzi: Tc00.1047053503405.10 (Q4CN04) [Crispim 2018]
Substrates and products in Trypanosoma cruzi: ATP + adipate + NH4+ -> ADP + phosphate + ? (75% of the activity observed with glutamate) [Crispim 2018]; ATP + gamma-aminobutyrate + NH4+ -> ADP + phosphate + ? (50% of the activity observed with glutamate) [Crispim 2018]; ATP + L-glutamate + NH4+ -> ADP + phosphate + L-glutamine (the enzyme is specific for glutamate. Aspartate, asparagine or histidine support less than 10% of the activity observed with glutamate. All the other amino acids do not promote ATP hydrolysis) [Crispim 2018]; ATP + pentanedioate + NH4+ -> ADP + phosphate + ? (50% of the activity observed with glutamate) [Crispim 2018]
Metals and ions in Trypanosoma cruzi: Co2+ (enzyme activity is dependent on the presence of divalent cations. Co2+ is able to support activity levels above 50% compared with magnesium in standard conditions of substrates, temperature and pH) [Crispim 2018]; Mg2+ (enzyme activity is dependent on the presence of divalent cations. Mg2+ is the most effective cation) [Crispim 2018]; Mn2+ (enzyme activity is dependent on the presence of divalent cations. Mn2+ is able to support activity levels above 50% compared with magnesium in standard conditions of substrates, temperature and pH) [Crispim 2018]
Inhibitors (-) in Trypanosoma cruzi: Ca2+ (inhibitory effect on Mg2+-driven activity) [Crispim 2018]; EDTA [Crispim 2018]; methionine sulfoximine (competitive inhibitor with respect to L-glutamate) [Crispim 2018]
Ki in Trypanosoma cruzi: 0.00389 mM for methionine sulfoximine (recombinant enzyme, pH and temperature not specified in the publication) [Crispim 2018]
IC50 in Trypanosoma cruzi: 0.0207 mM for methionine sulfoximine (recombinant enzyme, pH and temperature not specified in the publication) [Crispim 2018]
KM in Trypanosoma cruzi: 0.38 mM for ATP (recombinant enzyme, coupled reactions assay, pH and temperature not specified in the publication) [Crispim 2018]; 0.39 mM for ATP (recombinant enzyme, Malachite green assay, pH and temperature not specified in the publication) [Crispim 2018]; 0.44 mM for L-glutamate (recombinant enzyme, coupled reactions assay, pH and temperature not specified in the publication) [Crispim 2018]; 0.47 mM for L-glutamate (recombinant enzyme, Malachite green assay, pH and temperature not specified in the publication) [Crispim 2018]; 0.78 mM for NH4+ (recombinant enzyme, Malachite green assay, pH and temperature not specified in the publication) [Crispim 2018]; 0.79 mM for NH4+ (recombinant enzyme, coupled reactions assay, pH and temperature not specified in the publication) [Crispim 2018]
kcat in Trypanosoma cruzi: 357 s-1 for L-glutamate (recombinant enzyme, Malachite green assay, pH and temperature not specified in the publication) [Crispim 2018]; 359 s-1 for ATP (recombinant enzyme, Malachite green assay, pH and temperature not specified in the publication) [Crispim 2018]; 392 s-1 for L-glutamate (recombinant enzyme, coupled reactions assay, pH and temperature not specified in the publication) [Crispim 2018]; 396 s-1 for ATP (recombinant enzyme, coupled reactions assay, pH and temperature not specified in the publication) [Crispim 2018]; 480 s-1 for NH4+ (recombinant enzyme, Malachite green assay, pH and temperature not specified in the publication) [Crispim 2018]; 535 s-1 for NH4+ (recombinant enzyme, coupled reactions assay, pH and temperature not specified in the publication) [Crispim 2018]
kcat/KM in Trypanosoma cruzi: 620 mM-1 s-1 for NH4+ (recombinant enzyme, Malachite green assay, pH and temperature not specified in the publication) [Crispim 2018]; 680 mM-1 s-1 for NH4+ (recombinant enzyme, coupled reactions assay, pH and temperature not specified in the publication) [Crispim 2018]; 860 mM-1 s-1 for L-glutamate (recombinant enzyme, Malachite green assay, pH and temperature not specified in the publication) [Crispim 2018]; 890 mM-1 s-1 for L-glutamate (recombinant enzyme, coupled reactions assay, pH and temperature not specified in the publication) [Crispim 2018]; 930 mM-1 s-1 for ATP (recombinant enzyme, Malachite green assay, pH and temperature not specified in the publication) [Crispim 2018]; 1050 mM-1 s-1 for ATP (recombinant enzyme, coupled reactions assay, pH and temperature not specified in the publication) [Crispim 2018]
Function in Trypanosoma cruzi: drug target (since glutamine synthetase is the first metabolic enzyme involved in Trypanosoma cruzi evasion from the parasitophorous vacuole it is a potential target for designing anti-Trypanosoma cruzi drugs) [Crispim 2018]; physiological function (the enzyme is indispensable under excess ammonium conditions. It is required for the resistance of the organism to ammonium accumulation and evasion of the parasitophorous vacuole during host-cell infection. The enzyme contributes to the management of excess ammonium and uses it to form the amino acid glutamine. During its life cycle, the parasite invades mammalian host cells and transiently becomes enclosed in a tight vacuole, where it differentiates into the amastigote, an amino acid consumer stage. Amastigotes must escape from the vacuole into the host-cell cytoplasm to initiate intracellular replication. The inhibition of Trypanosoma cruzi glutamine synthetase aborts parasite evasion from the vacuole. The enzyme contributes to the control of ammonium produced by parasite metabolism, as ammonium increases the internal pH of the parasitophorous vacuole, making the enzymes for the Trypanosoma cruzi evasion process non-functional) [Crispim 2018]
Expression in Trypanosoma cruzi: up-regulated (expression levels are maximal in the amastigote stage of the life cycle, when amino acids are preferably consumed, and NH4+ production is predictable) [Crispim 2018]
Localisation in Trypanosoma cruzi: cytosol (the enzyme is spread throughout the cytoplasm and inside the mitochondrial lumen in all life cycle forms) [Crispim 2018]; mitochondrion (the enzyme is spread throughout the cytoplasm and inside the mitochondrial lumen in all life cycle forms) [Crispim 2018]
Source tissue in Trypanosoma cruzi: amastigote (expression levels are maximal in the amastigote stage of the life cycle, when amino acids are preferably consumed, and NH4+ production is predictable) [Crispim 2018]; epimastigote [Crispim 2018]; trypomastigote [Crispim 2018]
pH optimum in Trypanosoma cruzi: 8 [Crispim 2018]
pH range in Trypanosoma cruzi: 6.5-8.5 (pH 6.5: about 50% of maximal activity, pH 8.5: about 60% of maximal activity) [Crispim 2018]
Cloning in Trypanosoma cruzi: expression in Escherichia coli [Crispim 2018]
Application in Trypanosoma cruzi: pharmacology (since glutamine synthetase is the first metabolic enzyme involved in Trypanosoma cruzi evasion from the parasitophorous vacuole it is a potential target for designing anti-Trypanosoma cruzi drugs) [Crispim 2018]

Protein in Bifidobacterium bifidum: A [Hatanaka 1987a]; B; A [Hatanaka 1987b]
Substrates and products in Bifidobacterium bifidum: ATP + L-Glu + ethylamine -> ADP + phosphate + ? (slightly effective) [Hatanaka 1987a]; ATP + L-Glu + hydroxylamine -> ADP + phosphate + gamma-glutamyl hydroxamate (59% of the activity relative to NH4+) [Hatanaka 1987a]; ATP + L-Glu + methylamine -> ADP + phosphate + ? (slightly effective) [Hatanaka 1987a]; ATP + L-Glu + NH4+ -> ADP + phosphate + L-Gln [Hatanaka 1987a, Hatanaka 1987b]; Gln + hydroxylamine + ADP -> gamma-Glutamylhydroxamate + NH4+ + ? [Hatanaka 1987a]; GTP + L-Glu + NH4+ -> GDP + phosphate + L-Gln (15% of the activity relative to ATP) [Hatanaka 1987a]
Metals and ions in Bifidobacterium bifidum: Co2+ (maximal activity when Co2+ is in excess of ATP) [Hatanaka 1987a]; Co2+ (divalent cation required, Mn2+, Co2+, or Mg2+. Mn2+ is most effective) [Hatanaka 1987a]; Mg2+ (divalent cation required, Mn2+, Co2+, or Mg2+. Mn2+ is most effective. Activity is maximal when Mg2+ is in excess of ATP) [Hatanaka 1987a]; Mn2+ (divalent cation required, Mn2+, Co2+, or Mg2+. Mn2+ is most effective. Activity is maximal at a ratio of ATP to Mn2+ of 1.0) [Hatanaka 1987a]
Inhibitors (-) in Bifidobacterium bifidum: adenosine (more potent inhibitor in the reaction with Mg2+ than with Mn2+) [Hatanaka 1987a]; ADP (more potent inhibition in the reaction with Mg2+ than with Mn2+) [Hatanaka 1987a]; Ala (more inhibition by L-Ala and glycine in the mixture with Mn2+ than with Mg2+) [Hatanaka 1987a]; AMP (more potent inhibitor in the reaction with Mg2+ than with Mn2+) [Hatanaka 1987a]; Ca2+ [Hatanaka 1987a]; Cu2+ [Hatanaka 1987a]; Fe2+ [Hatanaka 1987a]; Gly (more inhibition by L-Ala and Gly in the mixture with Mn2+ than with Mg2+) [Hatanaka 1987a]; Hg2+ [Hatanaka 1987a]; Ni2+ [Hatanaka 1987a]; Pb2+ [Hatanaka 1987a]; Zn2+ [Hatanaka 1987a]; adenosine [Hatanaka 1987b]; ADP [Hatanaka 1987b]
KM in Bifidobacterium bifidum: 0.56 mM for NH4+ (Mg2+-stimulated) [Hatanaka 1987a]; 0.77 mM for NH4+ (Mn2+-stimulated) [Hatanaka 1987a]; 1.1 mM for L-Glu (Mg2+-stimulated) [Hatanaka 1987a]; 1.7 mM for ATP (Mg2+-stimulated) [Hatanaka 1987a]; 2 mM for ATP (Mg2+-stimulated or Mn2+-stimulated) [Hatanaka 1987a]; 25 mM for L-Glu (Mg2+-stimulated) [Hatanaka 1987a, Hatanaka 1987b]
Specific activity in Bifidobacterium bifidum: 221.3 µmol/min/mg (gamma-glutamyl transferase assay) [Hatanaka 1987a]
Molecular weight in Bifidobacterium bifidum: 500000 Da (gel filtration) [Hatanaka 1987a]
pH optimum in Bifidobacterium bifidum: 6-6.5 (biosynthetic reaction, with 30 mM Mg2+) [Hatanaka 1987a]; 6.5 (gamma-glutamylhydroxamate forming reaction) [Hatanaka 1987a]; 5.5-6.5 (transferase reaction) [Hatanaka 1987b]; 6-6.5 (glutamine-forming reaction) [Hatanaka 1987b]
pH stability in Bifidobacterium bifidum: 5-6 (most stable in this range) [Hatanaka 1987a]; 5.5 (60°C, 10 min, 0.1 M acetate buffer, 14% loss of activity) [Hatanaka 1987a]
Thermal stability in Bifidobacterium bifidum: 60 °C (pH 5.5, 10 min, 14% loss of activity) [Hatanaka 1987a]
Purification in Bifidobacterium bifidum: partial [Hatanaka 1987b]

Protein in Synechocystis sp.: strain PCC 6803 [Alhama 1992, Reyes 1994, Galmozzi 2007]; strain PCC 6803; enzyme form GSI and GSIII encoded by the gene glnA and glnB [Garcia-Dominguez 1997]; glnA (P77961) [Berlicki 2008]
Reaction and mechanism in Synechocystis sp.: ATP + L-glutamate + NH3 = ADP + phosphate + L-glutamine (reaction mechanism) [Berlicki 2008]
Natural substrates and products in Synechocystis sp.: ATP + L-glutamate + NH3 -> ADP + phosphate + L-glutamine [Berlicki 2008]
Substrates and products in Synechocystis sp.: ATP + L-Glu + NH4+ -> ADP + phosphate + L-Gln [Alhama 1992, Reyes 1994, Garcia-Dominguez 1997, Galmozzi 2007]; ATP + L-glutamate + NH3 -> ADP + phosphate + L-glutamine (a two-step reaction with phosphorylation of L-glutamate by ATP to give gamma-glutamyl phosphate followed by addition of ammonia and release of phosphate resulting in L-glutamine, phosphate and ADP) [Berlicki 2008]; structure-activity relationship, overview [Berlicki 2008]
Cofactors in Synechocystis sp.: ATP [Berlicki 2008]
Metals and ions in Synechocystis sp.: Mg2+ [Berlicki 2008]
Inhibitors (-) in Synechocystis sp.: ADP (strong, enzyme form GSIII) [Garcia-Dominguez 1997]; L-methionine sulfoximine (enzyme form GS III) [Garcia-Dominguez 1997]; Phosphinothricin [Garcia-Dominguez 1997]; NH4+ (reversible inactivation) [Galmozzi 2007]; structure-activity relationships and inhibitor design, overview [Berlicki 2008]
KM in Synechocystis sp.: 0.19 mM for NH4+ (enzyme form GSIII) [Garcia-Dominguez 1997]; 0.43 mM for ATP (enzyme form GSIII) [Garcia-Dominguez 1997]; 0.9 mM for Glu (enzyme form GSIII) [Garcia-Dominguez 1997]
Specific activity in Synechocystis sp.: 36.8 µmol/min/mg [Garcia-Dominguez 1997]
Variants in Synechocystis sp.: two genes encode glutamine synthetase, glnN and glnA. GlnN supports Synechocystis growth in a strain whose glnA gene is inactivated by insertional mutagenesis [Reyes 1994]
Subunits in Synechocystis sp.: x * 79416, calculation from nucleotide sequence [Reyes 1994]; dodecamer (12 * 52000, enzyme form GSI, SDS-PAGE) [Garcia-Dominguez 1997]; hexamer (6 * 80000, enzyme form GSIII, SDS-PAGE) [Garcia-Dominguez 1997]; dodecamer [Berlicki 2008]
Molecular weight in Synechocystis sp.: 79416 Da (x * 79416, calculation from nucleotide sequence) [Reyes 1994]; 52000 Da (12 * 52000, enzyme form GSI, SDS-PAGE) [Garcia-Dominguez 1997]; 80000 Da (6 * 80000, enzyme form GSIII, SDS-PAGE) [Garcia-Dominguez 1997]; 500000 Da (enzyme form GSIII, gel filtration) [Garcia-Dominguez 1997]; 624000 Da (enzyme form GSI, gel filtration) [Garcia-Dominguez 1997]
pH optimum in Synechocystis sp.: 7.2 (enzyme form GSI) [Garcia-Dominguez 1997]; 8.3 (enzyme form GSIII, biosynthetic assay) [Garcia-Dominguez 1997]
Temperature optimum in Synechocystis sp.: 35 °C (enzyme form GSI, biosynthetic assay) [Garcia-Dominguez 1997]; 42 °C (enzyme form GSIII, biosynthetic assay) [Garcia-Dominguez 1997]
Thermal stability in Synechocystis sp.: 50 °C (20 min, complete inactivation) [Garcia-Dominguez 1997]
Stability in Synechocystis sp.: strongly stabilized in presence of Mn2+ but not with other divalent cations. Maximal stabilization at 1 mM [Garcia-Dominguez 1997]
Cloning in Synechocystis sp.: glnN gene overexpressed in Escherichia coli [Garcia-Dominguez 1997]
Purification in Synechocystis sp.: HPLC immunoaffinity chromatography [Alhama 1992]; enzyme form GSIII [Garcia-Dominguez 1997]
Names used in Synechocystis sp.: glutamine synthetase I [Galmozzi 2007]; GS type I [Galmozzi 2007]; Glutamine synthetase [Berlicki 2008]

Protein in Trichormus variabilis: studied in [Martin 1997]; strains SA0 and SA1, SA1 carries a single amino acid mutation Y183C and is defective in ammonia assimilation below concentrations of 0.5 mM [Healy 2003]
Natural substrates and products in Trichormus variabilis: ATP + glutamate + NH4+ -> ADP + phosphate + L-glutamine (central enzyme of nitrogen metabolism, provides glutamine for biosynthesis, ammonia assimilation) [Healy 2003]
Substrates and products in Trichormus variabilis: ATP + L-Glu + NH4+ -> ADP + phosphate + L-Gln [Martin 1997]; ATP + glutamate + NH4+ -> ADP + phosphate + L-glutamine [Healy 2003]
Metals and ions in Trichormus variabilis: Mg2+ (required for optimum activity of enzyme from strain SA0, no activation of enzyme from strain SA1) [Healy 2003]; Mn2+ (required for optimum activity of enzyme from strain SA1, highest activity at 0.3 mM, concentration inhibitory for enzyme from SA0) [Healy 2003]
Inhibitors (-) in Trichormus variabilis: alanine (more inhibitory for enzyme from strain SA0 than for enzyme from SA1) [Healy 2003]; aspartate (more inhibitory for enzyme from strain SA0 than for enzyme from SA1) [Healy 2003]; cysteine (more inhibitory for enzyme from strain SA0 than for enzyme from SA1) [Healy 2003]; glycine (more inhibitory for enzyme from strain SA0 than for enzyme from SA1) [Healy 2003]; L-methionine sulfone (inhibits enzyme from strain SA0 but not from SA1, more than 80% inhibition at 0.05 mM) [Healy 2003]; L-methionine-DL-sulfoximine (inhibits enzyme from strain SA0 but not from SA1, more than 80% inhibition at 0.05 mM) [Healy 2003]; Mn2+ (inhibitory for enzyme from strain SA0) [Healy 2003]; serine (more inhibitory for enzyme from strain SA0 than for enzyme from SA1) [Healy 2003]
KM in Trichormus variabilis: 1.2 mM for Glu [Martin 1997]; 1.5 mM for ATP (ATP) [Martin 1997]; 0.004 mM for NH4+ (enzyme from strain SA0, pH 6.8) [Healy 2003]; 0.015 mM for NH4+ (enzyme from strain SA0, pH 7.5) [Healy 2003]; 0.1 mM for ATP (enzyme from strain SA0, pH 6.8) [Healy 2003]; 0.13 mM for ATP (enzyme from strain SA0, pH 7.5) [Healy 2003]; 0.17 mM for ATP (enzyme from strain SA1, pH 6.8) [Healy 2003]; 0.21 mM for ATP (enzyme from strain SA1, pH 7.5) [Healy 2003]; 1.4 mM for glutamate (enzyme from strain SA0, pH 6.8) [Healy 2003]; 1.4 mM for NH4+ (enzyme from strain SA1, pH 7.5) [Healy 2003]; 1.7 mM for glutamate (enzyme from strain SA0, pH 7.5) [Healy 2003]; 9.2 mM for glutamate (enzyme from strain SA1, pH 6.8) [Healy 2003]; 12.4 mM for NH4+ (enzyme from strain SA1, pH 6.8) [Healy 2003]; 16.8 mM for glutamate (enzyme from strain SA1, pH 7.5) [Healy 2003]
Specific activity in Trichormus variabilis: 12.1 µmol/min/mg (purified enzyme from strain SA1) [Healy 2003]; 126.1 µmol/min/mg (purified enzyme from strain SA0) [Healy 2003]
Subunits in Trichormus variabilis: dodecamer (12 * 52000, subunit mass by SDS-PAGE, native mass by gel filtration) [Healy 2003]
Molecular weight in Trichormus variabilis: 52000 Da (SDS-PAGE) [Healy 2003]; 53080 Da (calculated from amino acid sequence) [Healy 2003]; 625000 Da (gel filtration) [Healy 2003]
pH optimum in Trichormus variabilis: 6.8 (strain SA1) [Healy 2003]; 7.5 (strain SA0) [Healy 2003]
Storage in Trichormus variabilis: -70°C, concentrated solution in 50% glycerol, 2 months, 4% loss of activity [Healy 2003]
Oxidation stability in Trichormus variabilis: enzyme inactivation by NAD(P)H is caused by irreversible oxidative damage [Martin 1997]
Cloning in Trichormus variabilis: SA0 and SA1 expressed in Escherichia coli SE3000 [Healy 2003]
Purification in Trichormus variabilis: from both strains [Healy 2003]

Protein in Azospirillum brasilense: SP245 [Bespalova 1999]; nitrogen-fixing plant-associated bacterium [Antonyuk 2001]; studied in [Antonyuk 2007]
Natural substrates and products in Azospirillum brasilense: ATP + L-glutamate + NH4+ <=> ADP + phosphate + L-glutamine (central enzyme of nitrogen metabolism) [Bespalova 1999]; ATP + glutamate + NH4+ -> ADP + phosphate + L-glutamine (central enzyme of nitrogen metabolism, ammonia assimilation) [Antonyuk 2001]
Substrates and products in Azospirillum brasilense: ATP + L-glutamate + NH4+ <=> ADP + phosphate + L-glutamine [Bespalova 1999]; ATP + glutamate + NH4+ -> ADP + phosphate + L-glutamine [Antonyuk 2001]; ATP + L-Glu + NH4+ -> ADP + phosphate + L-Gln [Antonyuk 2007]
Cofactors in Azospirillum brasilense: regulated by adenylation, unadenylated form shows highest activity [Antonyuk 2001]
Metals and ions in Azospirillum brasilense: Co2+ (strongly increases activity in combination with Mg2+) [Bespalova 1999]; Mg2+ (required, preferred over Mn2+ at alkaline and neutral pH) [Bespalova 1999]; Mn2+ (required, preferred over Mg2+ at acidic pH) [Bespalova 1999]; Co2+ (required, strongly bound to enzyme, can not be removed by dialysis, removal of metal ions with EDTA results in conformational changes) [Antonyuk 2001]; Mg2+ (required, most effective, strongly bound to enzyme, can not be removed by dialysis, removal of metal ions with EDTA results in conformational changes) [Antonyuk 2001]; Mn2+ (slight activation, strongly bound to enzyme, can not be removed by dialysis, removal of metal ions with EDTA results in conformational changes) [Antonyuk 2001]; Co2+ (supports the enzymatic activity) [Antonyuk 2007]; Mg2+ (supports the enzymatic activity) [Antonyuk 2007]; Mn2+ (supports the enzymatic activity) [Antonyuk 2007]
Activators (+) in Azospirillum brasilense: glutamate (in the presence of Mg2+ the activity increases with the concentration of the substrate) [Antonyuk 2007]; NH4+ (in the presence of Mg2+ the activity increases with the concentration of the substrate) [Antonyuk 2007]
Inhibitors (-) in Azospirillum brasilense: glutamate (product inhibition above 20 mM when enzyme is activated with Mg2+, no inhibition when activated with Mn2+) [Antonyuk 2001]; L-alanine (decreases the enzyme activity considerably) [Antonyuk 2007]; L-arginine (inhibitory at high concentrations) [Antonyuk 2007]; L-glutamate (in the presence of Mn2+ the activity decreases when exceeding a concentration of 10 mM glutamate) [Antonyuk 2007]; L-glutamine (inhibitory at high concentrations) [Antonyuk 2007]; L-Glycine (decreases the enzyme activity considerably) [Antonyuk 2007]; L-serine (decreases the enzyme activity considerably) [Antonyuk 2007]; NH4+ (in the presence of Mn2+ the activity decreases when exceeding a concentration of 20 mM NH4+) [Antonyuk 2007]
KM in Azospirillum brasilense: 0.0025 mM for L-Glu (in the presence of Mg2+) [Antonyuk 2007]; 0.042 mM for NH4+ (in the presence of Mg2+) [Antonyuk 2007]; 0.2 mM for ATP (in the presence of Mg2+) [Antonyuk 2007]
Subunits in Azospirillum brasilense: dodecamer (composed of two hexameric rings) [Antonyuk 2001]; dodecamer (type alpha12 dodecamer with oligomer and monomer having molecular weights of 630000 and 52000 Da, respectively) [Antonyuk 2007]
pH optimum in Azospirillum brasilense: 6.25 (in the presence of Mn2+, at optimum pH values, moderately adenylated GS is twice more active in the presence of Mn2+ (at pH 6.25) than Mg2+ (at pH 8.0), whereas, at pH 7.1, which corresponds to the intracellular level of pH for the enzyme is almost equiactive with either cation) [Antonyuk 2007]; 8 (in the presence of Mg2+, at optimum pH values, moderately adenylated GS is twice more active in the presence of Mn2+ (at pH 6.25) than Mg2+ (at pH 8.0), whereas, at pH 7.1, which corresponds to the intracellular level of pH for the enzyme is almost equiactive with either cation) [Antonyuk 2007]
Temperature range in Azospirillum brasilense: 6.25 °C (in the presence of Mn2+, the enzyme is active within a relatively narrow range of weakly acidic pH (no higher than 6.25) and inactive at alkaline pH) [Antonyuk 2007]; 6.5-9.75 °C (with Mg2+ GS is active within a broad range of physiological pH values (6.5-9.75)) [Antonyuk 2007]
Stability in Azospirillum brasilense: native enzyme is more stable than metal ion-free enzyme [Antonyuk 2001]
Storage in Azospirillum brasilense: 4°C, native enzyme stable for at least 3 months, 1.5fold decrease in activity with metal ion-free enzyme within one week [Antonyuk 2001]
Purification in Azospirillum brasilense: purification of unadenylated form [Antonyuk 2001]
Names used in Azospirillum brasilense: GSI [Antonyuk 2007]

Protein in Bacteroides fragilis: studied in [Southern 1987, van Rooyen 2011b]; glnA (P15623) [van Rooyen 2006]; glnA (Q5LGP1) [van Rooyen 2011a]
Substrates and products in Bacteroides fragilis: ATP + L-Glu + NH4+ -> ADP + phosphate + L-Gln [Southern 1987, van Rooyen 2006]; Gln + hydroxylamine + ADP -> gamma-Glutamylhydroxamate + NH4+ + ? [Southern 1987]; L-Gln + hydroxylamine + ADP -> L-gamma-glutamylhydroxamate + NH4+ + ? [van Rooyen 2011a]
Metals and ions in Bacteroides fragilis: Mn2+ (MnCl2 stimulates gamma-glutamyl transferase activity of glutamine synthethase from unshocked cells, no effect on the gamma-glutamyl transferase activity of unshocked cells) [Southern 1987]
Inhibitors (-) in Bacteroides fragilis: (NH4)2SO4 (weak, gamma-glutamyl transferase activity) [Southern 1987]; Ala (gamma-glutamyl transferase activity) [Southern 1987]; Gly (gamma-glutamyl transferase activity) [Southern 1987]; His (L-His, gamma-glutamyl transferase activity) [Southern 1987]; L-Arg (gamma-glutamyl transferase activity) [Southern 1987]; L-Glu (gamma-glutamyl transferase activity) [Southern 1987]; L-Ile (weak, gamma-glutamyl transferase activity) [Southern 1987]; L-methionine sulfoximine (gamma-glutamyl transferase assay) [Southern 1987]; L-Pro (weak, gamma-glutamyl transferase activity) [Southern 1987]; Mg2+ (above 0.5 mM, gamma-glutamyl transferase activity) [Southern 1987]; Bacillus fragilis enzyme produced in E. coli is specifically and irreversibly inactivated by Bacillus fragilis cell extract [Southern 1987]; Snake venom diesterase [Southern 1987]
Specific activity in Bacteroides fragilis: 11 µmol/min/mg (pH not specified in the publication, temperature not specified in the publication) [van Rooyen 2011a]
Subunits in Bacteroides fragilis: hexamer (6 * 75000, isoform GS2, SDS-PAGE) [Southern 1987]; decamer (10 * 86000, cryo-electron microscopy) [van Rooyen 2006]; dodecamer (crystallization data) [van Rooyen 2011b]
Molecular weight in Bacteroides fragilis: 75000 Da (6 * 75000, isoform GS2, SDS-PAGE) [Southern 1987]; 490000 Da (gel filtration) [Southern 1987]; 86000 Da (10 * 86000, cryo-electron microscopy) [van Rooyen 2006]; 860000 Da (gel filtration) [van Rooyen 2006]
pH optimum in Bacteroides fragilis: 6.5-7 (gamma-glutamyl transferase assay) [Southern 1987]
Temperature optimum in Bacteroides fragilis: 45 °C (gamma-glutamyl transferase assay) [Southern 1987]
Crystal structure in Bacteroides fragilis: untagged, full-length recombinant protein, to 3.0 A resolution, space group P1 [van Rooyen 2011a]; Ta6Br12 derivative, to 3.5 A resolution, space group C2221. The divergence of the type III from the type I and II GS enzymes is mainly due to differences in quaternary structure despite all the enzymes sharing a remarkably conserved active site fold.. The two hexameric rings of the GSIII dodecamer associate on the opposite surface relative to types I and II [van Rooyen 2011b]
Cloning in Bacteroides fragilis: expression in Escherichia coli [Southern 1987, van Rooyen 2011a]; expressed in Escherichia coli [van Rooyen 2006]
Purification in Bacteroides fragilis: Sephacryl 300 HR gel filtration [van Rooyen 2006]; rapid and scalable two-step protocol for expression and purification of glutamine synthetase in an auxotrophic Escherichia coli strain utilizing differential precipitation by divalent cations followed by affinity chromatography to produce suitable quantities of homogenous material for structural characterization [van Rooyen 2011a]
Application in Bacteroides fragilis: synthesis (rapid and scalable two-step protocol for expression and purification of glutamine synthetase in an auxotrophic Escherichia coli strain utilizing differential precipitation by divalent cations followed by affinity chromatography to produce suitable quantities of homogenous material for structural characterization) [van Rooyen 2011a]
Names used in Bacteroides fragilis: GlnN [van Rooyen 2006]; GSIII [van Rooyen 2006, van Rooyen 2011b]; L-glutamate:ammonia ligase (ADP-forming) [van Rooyen 2006]; type III glutamine synthetase [van Rooyen 2006]

References:
[Southern 1987] Southern, J.A.; Parker, J.R.; Woods, D.R. Novel structure, properties, and inactivation of glutamine synthetase cloned from Bacteroides fragilis (1987), J. Gen. Microbiol., 133, 2437-2446.
[Hatanaka 1987a] Hatanaka, M.; Tachiki, T.; Furukawa, R.; Tochikura, T. Purification and some properties of glutamine synthetases from Bifidobacteria (1987), Agric. Biol. Chem., 51, 425-433.
[Hatanaka 1987b] Hatanaka, M.; Tachiki, T.; Kumagai, H.; Tochikura, T. Distribution and some properties of glutamine synthetase and glutamate dehydrogenase in Bifidobacteria (1987), Agric. Biol. Chem., 51, 251-252.
[Alhama 1992] Alhama, J.; Lopez-Barea, J.; Toribio, F.; Roldan, J.M. Purification and determination of glutamine synthetase by high-performance immunoaffinity chromatography (1992), J. Chromatogr., 589, 121-126.
[Martin 1997] Martin, G.; Haehnel, W.; Boger, P. Oxidative inactivation of glutamine synthetase from the cyanobacterium Anabaena variabilis (1997), J. Bacteriol., 179, 730-734.
[Reyes 1994] Reyes, J.C.; Florencio, F.J. A new type of glutamine synthetase in cyanobacteria: the protein encoded by the glnN gene supports nitrogen assimilation in Synechocystis sp. strain PCC 6803 (1994), J. Bacteriol., 176, 1260-1267.
[Garcia-Dominguez 1997] Garcia-Dominguez, M.; Reyes, J.C.; Florencio, F.J. Purification and characterization of a new type of glutamine synthetase from cyanobacteria (1997), Eur. J. Biochem., 244, 258-264.
[Bespalova 1999] Bespalova, L.A.; Antonyuk, L.P.; Ignatov, V.V. Azospirillum brasilense glutamine synthetase: influence of the activating metal ions on the enzyme properties (1999), BioMetals, 12, 115-121.
[Antonyuk 2001] Antonyuk, L.P.; Smirnova, V.E.; Kamnev, A.A.; Serebrennikova, O.B.; Vanoni, M.A.; Zanetti, G.; Kudelina, I.A.; Sokolov, O.I.; Ignatov, V.V. Influence of divalent cations on the catalytic properties and secondary structure of unadenylylated glutamine synthetase from Azospirillum brasilense (2001), BioMetals, 14, 13-22.
[Healy 2003] Healy, F.G.; Latorre, C.; Albrecht, S.L.; Reddy, P.M.; Shanmugam, K.T. Altered kinetic properties of tyrosine-183 to cysteine mutation in glutamine synthetase of Anabaena variabilis strain SA1 is responsible for excretion of ammonium ion produced by nitrogenase (2003), Curr. Microbiol., 46, 423-431.
[Shin 2004] Shin, D.; Park, C. N-terminal extension of canine glutamine synthetase created by splicing alters its enzymatic property (2004), J. Biol. Chem., 279, 1184-1190.
[Antonyuk 2007] Antonyuk, L.P. Glutamine synthetase of the rhizobacterium Azospirillum brasilense: Specific features of catalysis and regulation (2007), Appl. Biochem. Microbiol., 43, 244-249.
[van Rooyen 2006] van Rooyen, J.M.; Abratt, V.R.; Sewell, B.T. Three-dimensional structure of a type III glutamine synthetase by single-particle reconstruction (2006), J. Mol. Biol., 361, 796-810.
[Galmozzi 2007] Galmozzi, C.V.; Fernandez-Avila, M.J.; Reyes, J.C.; Florencio, F.J.; Muro-Pastor, M.I. The ammonium-inactivated cyanobacterial glutamine synthetase I is reactivated in vivo by a mechanism involving proteolytic removal of its inactivating factors (2007), Mol. Microbiol., 65, 166-179.
[Krajewski 2008] Krajewski, W.W.; Collins, R.; Holmberg-Schiavone, L.; Jones, T.A.; Karlberg, T.; Mowbray, S.L. Crystal structures of mammalian glutamine synthetases illustrate substrate-induced conformational changes and provide opportunities for drug and herbicide design (2008), J. Mol. Biol., 375, 217-228.
[Berlicki 2008] Berlicki, L. Inhibitors of glutamine synthetase and their potential application in medicine (2008), Mini Rev. Med. Chem., 8, 869-878.
[Chen 2008] Chen, C.T.; Alyahya, K.; Gionfriddo, J.R.; Dubielzig, R.R.; Madl, J.E. Loss of glutamine synthetase immunoreactivity from the retina in canine primary glaucoma (2008), Vet. Ophthalmol., 11, 150-157.
[van Rooyen 2011a] van Rooyen, J.; Belrhali, H.; Abratt, V.; Sewell, B.T. Proteolysis of the type III glutamine synthetase from Bacteroides fragilis causes expedient crystal-packing rearrangements (2011), Acta Crystallogr. Sect. F, 67, 358-363.
[van Rooyen 2011b] van Rooyen, J.M.; Abratt, V.R.; Belrhali, H.; Sewell, T. Crystal structure of Type III glutamine synthetase: surprising reversal of the inter-ring interface (2011), Structure, 19, 471-483.
[Crispim 2018] Crispim, M.; Damasceno, F.S.; Hernandez, A.; Barison, M.J.; Pretto Sauter, I.; Souza Pavani, R.; Santos Moura, A.; Pral, E.M.F.; Cortez, M.; Elias , M.C.; Silber, A.M. The glutamine synthetase of Trypanosoma cruzi is required for its resistance to ammonium accumulation and evasion of the parasitophorous vacuole during host-cell infection (2018), PLOS Negl. Trop. Dis., 10, e0006170 .